Caption: Biochemical markers of bone turnover. Blue boxes/arrows represent bone formation markers: bone-specific alkaline phosphatase (BALP); osteocalcin (OC); propeptides of type I procollagen (P1NP and P1CP). Orange boxes/arrows represent bone resorption markers: pyridinoline (PYD); deoxypyridoline (DPD); carboxy-terminal crosslinked telopeptide of collagen type I (CTX-I); amino-terminal crosslinked telopeptide of type I collagen (NTX-I); Hydroxyproline (Hyp); hydroxylysine (Hyl); bone sialoprotein (BSP); osteopontin (OP); tartrate-resistant acid phosphatase 5b (TRAP5b); cathepsin K. Green boxes represent regulators of bone turnover: receptor activator of NF-κB ligand (RANKL), osteoprotegerin (OPG), dickkopf-1 (DDK-1) and sclerostin. During the process of bone remodeling, osteoblasts produce RANKL and OPG that regulate the differentiation and maturation of osteoclasts. Osteoclastic activity is measured by the quantification of its lysosomal enzymes: cathepsin K and TRAP5b. The degradation of bone collagen type-I releases CTX-I and NTX-I (following degradation by cathepsin K), PYD, DPD and Hyp/Hyl. During the bone resorption process, calcium and enzymes from the bone matrix such as BSP and OP are released. Bone formation is a process associated with the release of BALP and OC-specific osteoblast enzymes. Osteoblasts secrete to the extracellular space collagen type I as a procollagen type-I molecule; afterward, its terminals are cleaved releasing P1NP and P1CP. In the presence of DDK-1 and sclerostin, the Wnt pathway is downregulated and consequently osteoblastic differentiation is inhibited. In bone metastasis (BM), matrix metalloptoteinases (MMPs) are produced by bone stromal cells and bone metastatic cells. These proteases are able to degrade collagen type-I originating carboxy-terminal crosslinked telopeptide of type I collagen (ICTP).
Paper: Bone remodeling markers and bone metastases: From cancer research to clinical implications. Arlindo Ferreira, et al. Bonekey Rep. 2015;4:668. PMC4407509, F1
Pathway figure: Biochemical markers of bone turnover
